VOA1 (SGD:S000003338)
Organism: Saccharomyces cerevisiae S288C
Type: Gene Ontology causal activity model

Annotated activities:
- VOA1 acts in protein-containing complex assembly (output vacuolar proton-transporting V-type ATPase, V0 domain) [PMID 18799613]
- VOA1 has no recorded molecular function [GO_REF:0000015]
Other statements:
- VOA1 (located in endoplasmic reticulum membrane) [PMID 18799613]
- VOA1 (located in fungal-type vacuole membrane) [PMID 26928762]